9-hydroxycanthin-6-one
Homo sapiens, Comparative Toxicogenomics Database, MeSH C574274

9-hydroxycanthin-6-one results in increased cleavage of protein:
- CASP3, CASP8, CASP9 (PMID 29225138)

9-hydroxycanthin-6-one results in decreased expression of mRNA:
- CCL2, CCL5 (PMID 29225138)

Effects on cell and tissue processes:
- 9-hydroxycanthin-6-one results in increased apoptotic process, in Ovary, Tumor Cells, Cultured (PMID 29225138)
- 9-hydroxycanthin-6-one results in increased cell death, in Ovary, Tumor Cells, Cultured (PMID 29225138)
- Acetylcysteine inhibits the reaction [9-hydroxycanthin-6-one results in increased cell death], in Ovary, Tumor Cells, Cultured (PMID 29225138)
- benzoylcarbonyl-aspartyl-glutamyl-valyl-aspartyl-fluoromethyl ketone inhibits the reaction [9-hydroxycanthin-6-one results in increased cell death], in Ovary, Tumor Cells, Cultured (PMID 29225138)
- benzyloxycarbonyl-valyl-alanyl-aspartic acid analog inhibits the reaction [9-hydroxycanthin-6-one results in increased cell death], in Ovary, Tumor Cells, Cultured (PMID 29225138)
- 9-hydroxycanthin-6-one results in decreased cell population proliferation, in Ovary, Tumor Cells, Cultured (PMID 29225138)
- 9-hydroxycanthin-6-one results in increased reactive oxygen species biosynthetic process, in Ovary, Tumor Cells, Cultured (PMID 29225138)
